CAPNS1: innate immunity interactions
Curated in InnateDB. Organism: Homo sapiens.

CAPNS1 interacts with XIAP (biochemical reaction; XIAP as enzyme target, CAPNS1 as enzyme target). protease assay, PMID 12121983
Cleavage reaction involving CAPNS1 and FLG (protein cleavage; CAPNS1 as enzyme, FLG as enzyme target). protease assay, PMID 19286660
IL7R interacts with CAPNS1 (physical association). anti bait coimmunoprecipitation, CD4-positive helper T cell, PMID 20167604